One subsystem of Curated model of A. baumannii AB0057 (BioModels MODEL2406250011), a genome-scale metabolic model of Acinetobacter baumannii AB0057: 36 reactions and 44 genes.

1. 3-hydroxyisobutyryl-CoA hydrolase, EC 3.1.2.4
   (S)-3-Hydroxyisobutyryl-CoA + H2O → 3-hydroxy-2-methylpropanoate + CoA + H+  (cytoplasm)
   Genes: g.1744.peg.62 or g.1744.peg.414 or g.1744.peg.62 or g.1744.peg.414

2. 3 hydroxyisobutyrate dehydrogenase, EC 1.1.1.31
   3-hydroxy-2-methylpropanoate + NAD+ → 2-methyl-3-oxopropanoate + H+ + NADH  (cytoplasm)
   Genes: g.1744.peg.122 or g.1744.peg.2859 or g.1744.peg.6 or g.1744.peg.3127 or g.1744.peg.350 or g.1744.peg.122

3. Methylmalonate semialdehyde dehydrogenase, EC 1.2.1.27
   2-methyl-3-oxopropanoate + CoA + NAD+ → CO2 + NADH + Propanoyl-CoA  (cytoplasm)
   Genes: g.1744.peg.1323 or g.1744.peg.961

4. Dihydroxy-acid dehydratase (2,3-dihydroxy-3-methylbutanoate), EC 4.2.1.9
   (R)-2,3-Dihydroxy-3-methylbutanoate → 3-methyl-2-oxobutanoate + H2O  (cytoplasm)
   Genes: 480119.5.peg.3763

5. 3-methyl-2-oxobutanoate synthase, EC 2.3.3.13, 4.1.3.12
   3-Carboxy-3-hydroxy-4-methylpentanoate + CoA + H+ ⇌ 3-methyl-2-oxobutanoate + Acetyl-CoA + H2O  (cytoplasm)
   Genes: 480119.5.peg.564

6. 2-oxoisovalerate dehydrogenase (acylating; 3-methyl-2-oxobutanoate), EC 1.2.1.25
   3-methyl-2-oxobutanoate + CoA + NAD+ → CO2 + isobutyryl-CoA(4-) + NADH  (cytoplasm)

7. Acyl CoA dehydrogenase  isobutyryl CoA, EC 1.3.8.1, 1.3.99.2
   2 isobutyryl-CoA(4-) + O2 → 2 2-Methylprop-2-enoyl-CoA + 2 H2O  (cytoplasm)
   Genes: g.1744.peg.10 or g.1744.peg.388 or g.1744.peg.2944 or g.1744.peg.1633 or g.1744.peg.219 or g.1744.peg.423 or g.1744.peg.1096 or g.1744.peg.641

8. 2-Methylpropanoyl-coa[c]:(acceptor) 2,3-oxidoreductase, EC 1.3.8.1, 1.3.8.7, 1.3.99.12
   FAD + isobutyryl-CoA(4-) ⇌ 2-Methylprop-2-enoyl-CoA + FADH2  (cytoplasm)
   Genes: g.1744.peg.663

9. Valine transaminase, EC 2.6.1.42, 2.6.1.6
   2-Oxoglutarate + L-valine ⇌ 3-methyl-2-oxobutanoate + L-glutamate(1-)  (cytoplasm)
   Genes: 480119.5.peg.3276

10. Isoleucine transaminase, EC 2.6.1.42
   2-Oxoglutarate + L-isoleucine ⇌ 3-methyl-2-oxopentanoate + L-glutamate(1-)  (cytoplasm)
   Genes: 480119.5.peg.3276

11. 2-oxoisovalerate dehydrogenase (acylating; 3-methyl-2-oxopentanoate), EC 1.2.1.25, 1.2.1.-
   3-methyl-2-oxopentanoate + CoA + NAD+ → 2-methylbutanoyl-CoA(4-) + CO2 + NADH  (cytoplasm)

12. (S)-2-methylbutanoyl-coa[c]:acceptor 2,3-oxidoreductase, EC 1.3.8.1, 1.3.8.7, 1.3.99.12
   2-methylbutanoyl-CoA(4-) + FAD ⇌ 2-methylcrotonoyl-CoA(4-) + FADH2  (cytoplasm)
   Genes: g.1744.peg.663

13. Acyl CoA dehydrogenase  2 methylbutnoyl CoA, EC 1.3.8.1, 1.3.99.2
   2 2-methylbutanoyl-CoA(4-) + O2 → 2 2-methylcrotonoyl-CoA(4-) + 2 H2O  (cytoplasm)
   Genes: g.1744.peg.2159 or g.1744.peg.1719 or g.1744.peg.411 or g.1744.peg.10 or g.1744.peg.388 or g.1744.peg.2944 or g.1744.peg.1633 or g.1744.peg.423 or g.1744.peg.219 or g.1744.peg.1096 or g.1744.peg.641

14. Leucine transaminase, EC 2.6.1.42, 2.6.1.6, 2.6.1.67
   2-Oxoglutarate + L-leucine ⇌ 4-methyl-2-oxopentanoate + L-glutamate(1-)  (cytoplasm)
   Genes: 480119.5.peg.3276

15. 2-oxoisovalerate dehydrogenase (acylating; 4-methyl-2-oxopentaoate), EC 1.2.1.25, 1.2.1.-
   4-methyl-2-oxopentanoate + CoA + NAD+ ⇌ CO2 + Isovaleryl-CoA + NADH  (cytoplasm)

16. 3-Methylbutanoyl-CoA:(acceptor) 2,3-oxidoreductase, EC 1.3.8.4
   FAD + Isovaleryl-CoA ⇌ 3-methylbut-2-enoyl-CoA(4-) + FADH2  (cytoplasm)
   Genes: g.1744.peg.750

17. Methylcrotonyl-CoA carboxylase, EC 6.4.1.4
   3-methylbut-2-enoyl-CoA(4-) + ATP + Bicarbonate ⇌ trans-3-methylglutaconyl-CoA(5-) + ADP + H+ + phosphate  (cytoplasm)
   Genes: g.1744.peg.87 or (g.1744.peg.276 and unknown gene)

18. (S)-3-Hydroxy-3-methylglutaryl-CoA hydro-lyase, EC 4.2.1.18
   Hydroxymethylglutaryl-CoA ⇌ trans-3-methylglutaconyl-CoA(5-) + H2O  (cytoplasm)
   Genes: g.1744.peg.478 or g.1744.peg.478

19. 3-isopropylmalate dehydrogenase (EC 1.1.1.85)
   3-Carboxy-2-hydroxy-4-methylpentanoate + NAD+ ⇌ 3-Carboxy-4-methyl-2-oxopentanoate + H+ + NADH  (cytoplasm)
   Genes: 480119.5.peg.491

20. 2-Oxo-4-methyl-3-carboxypentanoate decarboxylation, EC 1.1.1.85
   3-Carboxy-4-methyl-2-oxopentanoate + H+ → 4-methyl-2-oxopentanoate + CO2  (cytoplasm)
   Genes: g.1744.peg.3288

21. 3-isopropylmalate dehydratase, EC 4.2.1.33
   3-Carboxy-2-hydroxy-4-methylpentanoate ⇌ 2-Isopropylmaleate + H2O  (cytoplasm)
   Genes: 480119.5.peg.488 or 480119.5.peg.489

22. 2-isopropylmalate hydratase, EC 4.2.1.33
   2-Isopropylmaleate + H2O ⇌ 3-Carboxy-3-hydroxy-4-methylpentanoate  (cytoplasm)
   Genes: g.1744.peg.3678 or g.1744.peg.3740 or (g.1744.peg.3740 and g.1744.peg.3678)

23. Ketol-acid reductoisomerase (2,3-dihydroxy-3-methylbutanoate), EC 1.1.1.86, 1.1.1.383
   (R)-2,3-Dihydroxy-3-methylbutanoate + NADP+ ⇌ (S)-2-Acetolactate + H+ + NADPH  (cytoplasm)
   Genes: 480119.5.peg.614

24. Acetolactate synthase, EC 2.2.1.6
   (S)-2-Acetolactate + Thiamine diphosphate ⇌ Hydroxy ethyl Thiamin diphosphate + pyruvate  (cytoplasm)
   Genes: 480119.5.peg.612 or 480119.5.peg.613

25. (S)-2-Aceto-2-hydroxybutanoate pyruvate-lyase (carboxylating), EC 2.2.1.6
   2-Oxobutanoate + Hydroxy ethyl Thiamin diphosphate ⇌ (S)-2-Aceto-2-hydroxybutanoate + Thiamine diphosphate  (cytoplasm)
   Genes: 480119.5.peg.612 or 480119.5.peg.613

26. (S)-2-Aceto-2-hydroxybutanoate isomerase, EC 1.1.1.86, 5.4.99.3
   (S)-2-Aceto-2-hydroxybutanoate ⇌ (R)-3-Hydroxy-3-methyl-2-oxopentanoate  (cytoplasm)
   Genes: g.1744.peg.3706 or g.1744.peg.3706

27. (R)-2,3-Dihydroxy-3-methylpentanoate:NADP+ oxidoreductase, EC 1.1.1.86
   (R)-2,3-Dihydroxy-3-methylpentanoate + NADP+ ⇌ (R)-3-Hydroxy-3-methyl-2-oxopentanoate + H+ + NADPH  (cytoplasm)
   Genes: g.1744.peg.3706 or g.1744.peg.3706

28. Ketol-acid reductoisomerase (2-Acetolactate), EC 1.1.1.86
   (S)-2-Aceto-2-hydroxybutanoate + H+ + NADPH ⇌ (R)-2,3-Dihydroxy-3-methylpentanoate + NADP+  (cytoplasm)
   Genes: 480119.5.peg.614

29. Dihydroxy-acid dehydratase (2,3-dihydroxy-3-methylpentanoate), EC 4.2.1.9
   (R)-2,3-Dihydroxy-3-methylpentanoate → 3-methyl-2-oxopentanoate + H2O  (cytoplasm)
   Genes: 480119.5.peg.3763

30. Acetolactate synthase, EC 2.2.1.6
   H+ + pyruvate + Thiamine diphosphate → CO2 + Hydroxy ethyl Thiamin diphosphate  (cytoplasm)
   Genes: 480119.5.peg.612 or 480119.5.peg.613

31. Lipoamide synthase, EC 1.2.4.1
   S-Acetyldihydrolipoamide + Thiamine diphosphate → Hydroxy ethyl Thiamin diphosphate + lipoamide  (cytoplasm)
   Genes: g.1744.peg.2074

32. (S)-2-Acetolactate isomerase, EC 5.4.99.3, 1.1.1.86
   (S)-2-Acetolactate ⇌ 2-Oxo-3-hydroxyisovalerate  (cytoplasm)
   Genes: g.1744.peg.3706

33. ketol-acid reductoisomerase (2,3-dihydroxy-3-methylbutanoate), EC 1.1.1.86
   (R)-2,3-Dihydroxy-3-methylbutanoate + NADP+ ⇌ 2-Oxo-3-hydroxyisovalerate + H+ + NADPH  (cytoplasm)
   Genes: 480119.5.peg.614

34. 2-Methylacetyl-CoA thiolase, EC 2.3.1.16, 2.3.1.9
   2-methylacetoacetyl-CoA(4-) + CoA → Acetyl-CoA + Propanoyl-CoA  (cytoplasm)
   Genes: g.1744.peg.2850 or g.1744.peg.2707 or g.1744.peg.1802 or g.1744.peg.3389 or g.1744.peg.1806

35. Methylmalonate-semialdehyde dehydrogenase (malonic semialdehyde), EC 1.2.1.27, 1.2.1.-, 1.2.1.18
   CoA + 3-oxopropanoate + NAD+ → Acetyl-CoA + CO2 + NADH  (cytoplasm)
   Genes: g.1744.peg.1323 or g.1744.peg.961

36. 3-oxoacid CoA-transferase (Succinyl-CoA: acetoacetate), EC 2.8.3.5
   acetoacetate + Succinyl-CoA → Acetoacetyl-CoA + Succinate  (cytoplasm)

Subsystem: Valine, leucine, and isoleucine metabolism